Impact of High Dose Glucocorticoids on Bone Health and Fracture Risk in Systemic Vasculitides
The Impact of High Dose Glucocorticoids on Bone Health and Fracture Risk in Systemic Vasculitides. Christopher David Box, et al. Front Endocrinol (Lausanne). 2022;13:806361. PMC8889574, F1

Pathogenesis of bone loss in vasculitis; Anti-neutrophil cytoplasmic antibody (ANCA)-associated vasculitis specific cells and antibodies are highlighted in orange. Primed neutrophils express PR3 [proteinase 3] or MPO [myeloperoxidase] which bind ANCAs and trigger further neutrophil activation and through CD4+ T-lymphocytes stimulation further ANCA production by B-lymphocytes. Key cells and cytokines in the pathogenesis of large vessel vasculitis {LVV} are highlighted in gray. Dendritic cells in the adventitia trigger the inflammatory cascade by activation of T-lymphocytes, predominantly T helper 1 (Th1) and Th17 cells, and express interferon and IL17. Primed neutrophils and Th cells promote proinflammatory cytokine production (Interleukin-6 (IL6), IL1 and Tumour Necrosis Factor (TNF)-alpha) which stimulates osteoclastogenesis through increased RANKL production by stromal cells and through direct osteoclast stimulation. Inflammatory cytokines also inhibit the formation of osteoblasts by increased DKK1 and Sclerostin expression. Glucocorticoids suppress osteoblastogenesis by RUNX2 suppresion and stimulates osteoclast proliferation and longevity. BMD, bond mineral density; RANK4, receptor activator of nuclear factor kappa-B (ligand); PR3, proteinase 3; ANCA, anti-neutrophil cytoplasmic antibody; FcγR, Fc gamma receptor; OC, osteoclast; TNFα, tumuor necrosis factor alpha; IL, interleukin; MPO, myeloperoxidase; RUNX2, runt-related transcription factor 2; DKK1, Dickkopf WNT Signaling Pathway Inhibitor 1; CTLA 4, cytotoxic T-lymphocytes antigen 4; TH1/TH17, T-helper type 1/type 17 cell.

Candidate Homo sapiens genes, from OCR of the figure and alias matching: MPO, IL6, RUNX2, DKK1, CTLA4
Candidate Mus musculus genes, from OCR of the figure and alias matching: Mpo, Il1, Il6, Runx2, Dkk1, Ctla4
